Reaction: S-Adenosyl-L-methionine + Indolepyruvate <-> S-Adenosyl-L-homocysteine + 3-Methylindolepyruvate (SABIO-RK)